KIF7 (Homo sapiens): relations recorded in Comparative Toxicogenomics Database
This database curates links between chemicals and genes. Its gene-to-gene pairs are inferred by rule, often only because both genes are linked to the same chemical, so the cited papers may not show a direct effect.

KIF7 has its expression controlled by INS [PMID 28628672].
KIF7 is affected by 17beta-estradiol [PMID 31614463]; 3-isobutyl-1-methyl-7H-xanthine [PMID 28628672]; 4,4'-sulfonyldiphenol [PMID 31601247]; Arsenic [PMID 25304211]; FR900359 [PMID 37730182]; S-(1,2-dichlorovinyl)-L-cysteine [PMID 35811015]; acrylamide [PMID 32763439]; atrazine [PMID 22378314]; benzo[a]pyrene [PMID 27901495]; bisphenol A [PMID 28628672, 31601247, 33376534]; butanal [PMID 30002397]; calcitriol [PMID 21592394]; cisplatin [PMID 27392435]; clothianidin [PMID 31626844]; cyclosporin A [PMID 27989131]; dexamethasone [PMID 28628672]; folic acid [PMID 21867686]; fulvestrant [PMID 31601247]; heptanal [PMID 30002397]; hexanal [PMID 30002397]; indometacin [PMID 28628672]; lipopolysaccharide [PMID 35811015]; nonanal [PMID 30002397]; octanal [PMID 30002397]; pentanal [PMID 30002397].
KIF7 is affected by propanal [PMID 30002397]; sodium arsenite [PMID 34032870]; temozolomide [PMID 31758290]; testosterone [PMID 21592394]; valproic acid [PMID 29154799].